Regulated entity: CGB Family
Type: protein family
Organism: Homo sapiens
Identifier: SIGNOR-PF108
Members: CGB3, CGB7

Curated causal relations that act on it:
- NANOG (Homeobox protein NANOG) represses the expression of CGB Family (protein family) by transcriptional regulation (indirect).
  Evidence (PMID 15983365; Homo sapiens, embryonic stem cell, embryonic carcinoma cell): Transfection of NANOG-specific small interfering RNAs reduced levels of NANOG transcript and protein and induced activation of the extraembryonic endoderm-associated genes GATA4, GATA6, LAMININ B1, and AFP as well as upregulation of trophectoderm-associated genes CDX2, GATA2, hCG-alpha, and hCG-beta.